Lipopolysaccharide biosynthesis in Chromobacterium violaceum (strain ATCC 12472 / DSM 30191 / JCM 1249 / CCUG 213 / NBRC 12614 / NCIMB 9131 / NCTC 9757 / MK)

Class: Bacterial outer membrane biogenesis

Member: 2-dehydro-3-deoxyphosphooctonate aldolase, gene kdsA (CV_2747), UniProt Q7NUF2, EC 2.5.1.55
  D-arabinose 5-phosphate + phosphoenolpyruvate + H2O = 3-deoxy-alpha-D-manno-2-octulosonate-8-phosphate + phosphate [RHEA:14053]
  Location: Cytoplasm
  Evidence for the pathway: by sequence model
Member: 3-deoxy-manno-octulosonate cytidylyltransferase, gene kdsB (CV_3344), UniProt Q7NSS6, EC 2.7.7.38
  3-deoxy-alpha-D-manno-oct-2-ulosonate + CTP = CMP-3-deoxy-beta-D-manno-octulosonate + diphosphate [RHEA:23448]
  Location: Cytoplasm
  Function: Activates KDO (a required 8-carbon sugar) for incorporation into bacterial lipopolysaccharide in Gram-negative bacteria.
  Evidence for the pathway: by sequence model
